RPS12: pathway-derived functional interactions
Reactome functional interaction network. Organism: Homo sapiens.

RPS12 acts on [catalysis, same complex, shared input] EEF1A1, EIF2S1, EIF2S2, EIF2S3.
RPS12 acts on and is acted on by [catalysis, same complex, shared input] FAU, RPL10, RPL10A, RPL11, RPL12, RPL13, RPL13A, RPL14, RPL15, RPL17, RPL18, RPL18A, RPL19, RPL21, RPL22, RPL23, RPL23A, RPL24, RPL26, RPL27, RPL27A, RPL28, RPL29, RPL3, RPL30, RPL31, RPL32, RPL34, RPL35, RPL35A, RPL36, RPL36A, RPL37, RPL37A, RPL38, RPL39, RPL4, RPL41, RPL5, RPL6, RPL7, RPL7A, RPL8, RPL9, RPLP0, RPLP1, RPLP2, RPS10, RPS11, RPS13, RPS14, RPS15, RPS15A, RPS16, RPS17, RPS18, RPS19, RPS2, RPS20, RPS21, RPS23, RPS24, RPS25, RPS26, RPS27, RPS27A, RPS28, RPS29, RPS3, RPS3A, RPS4X, RPS4Y1, RPS5, RPS6, RPS7, RPS8, RPS9, RPSA, UBA52.
RPS12 is acted on by [activation, same complex, shared input] CSNK1D, CSNK1E.
RPS12 is acted on by [activation, shared input] EIF5.
RPS12 is acted on by [activation] BUD23, DNAJC3, GRSF1.
RPS12 is acted on by [catalysis, same complex, shared input] NOB1, SECISBP2.
RPS12 is acted on by [catalysis] SEC11A, SEC11C, SPCS1, SPCS2, SPCS3.
RPS12 is functionally linked, without direction, to [same complex, shared input] CASC3, DDOST, EEFSEC, EIF1AX, EIF3A, EIF3B, EIF3C, EIF3D, EIF3E, EIF3F, EIF3G, EIF3H, EIF3I, EIF3J, EIF3K, EIF3L, EIF3M, EIF4A1, EIF4A2, EIF4A3, EIF4B, EIF4E, EIF4G1, EIF4H, EIF5B, ETF1, GSPT1, GSPT2, IMPACT, MAGOH, MAGOHB, NCBP1, NCBP2, PABPC1, PPP2CA, PPP2R1A, PPP2R2A, RBM8A, RNPS1, RPN1, RPN2, SEC61B, SEC61G, SMG1, SMG5, SMG6, SMG7, SMG8, SMG9, SRP14, SRP19, SRP54, SRP68, SRP72, SRP9, SRPRA, SRPRB, SSR1, SSR2, SSR3, SSR4, TRAM1, UPF1, UPF2, UPF3A, UPF3B.
RPS12 is functionally linked, without direction, to [same complex] BYSL, EIF2AK4, GCN1, LTV1, PNO1, RIOK1, RIOK2, RPP14, RPP21, RPP25, RPP30, RPP38, RPP40, TSR1.
RPS12 is functionally linked, without direction, to [shared input] DCP1A, EEF2, PNRC2, RIOK3.